Androgen receptor nuclear transcriptional activity in genital-tubercle tissues, reduced leads to Fibroblast growth factor 10, fibroblast growth factor receptor 2 isoform IIIb signaling in genital tissue, reduced
Key event relationship 3706, AOP-Wiki
Upstream event: Androgen receptor nuclear transcriptional activity in genital-tubercle tissues, reduced
Downstream event: Fibroblast growth factor 10, fibroblast growth factor receptor 2 isoform IIIb signaling in genital tissue, reduced

Taxa (evidence): Mus musculus (high), Rattus norvegicus (high), Homo sapiens (low)
Life stages: Fetal (high), Foetal (high), Embryo (high), Fetal to Parturition (high)
Sex: Male (high), Female (moderate), Unspecific (high)

Part of:
- Androgen receptor antagonism leads to delayed preputial separation via reduced fibroblast growth factor in genital-tubercle tissues (AOP 619)

Description:
This KER captures an AR‑dependent regulatory relationship in the genital tubercle in which reduced AR transcriptional activity diminishes Fgfr2‑IIIb and Fgf10 signalling in genital tissues.
AR functions as a ligand‑activated nuclear transcription factor. Upon binding 5α‑dihydrotestosterone (DHT), AR undergoes a ligand‑induced conformational change that stabilizes the receptor and supports recruitment of transcriptional co‑activators (Furutani et al., 2002). In GT organ culture, AR antagonism with flutamide down‑regulates Fgfr2‑IIIb transcripts, and co‑addition of DHT rescues Fgfr2‑IIIb expression, demonstrating AR‑dependent control of Fgfr2‑IIIb in this tissue (Petiot et al., 2005). An in silico stereotypic androgen response element (ARE) is present in the Fgfr2 promoter, suggesting possible direct transcriptional regulation of Fgfr2 by AR in this tissue (Petiot et al., 2005). AR antagonism also reduces Fgf10 transcripts in GT organ culture in a dose‑dependent fashion, although direct versus indirect regulation of Fgf10 by AR remains unresolved (Petiot et al., 2005). FGF10, produced by GT mesenchyme, is the primary ligand for the FGFR2‑IIIb isoform in the adjacent urethral epithelium and surface ectoderm; global loss of Fgf10 or Fgfr2‑IIIb and tissue‑specific deletion of Fgfr2 demonstrate that this axis drives urethral epithelial proliferation, maturation/stratification, tubulogenesis, and prepuce morphogenesis, and that its disruption causes hypospadias (Petiot et al., 2005; Gredler et al., 2015).
When AR activity is reduced by pharmacological antagonism in GT organ culture, Fgfr2‑IIIb and Fgf10 mRNA are downregulated in a dose‑dependent manner, and Fgfr2‑IIIb downregulation is rescued by DHT (Petiot et al., 2005). This reduction in FGF10/FGFR2‑IIIb signaling is sufficient to arrest epithelial progenitor cell proliferation and disrupt stratification and maturation of the urethral plate epithelium, ultimately impairing urethral morphogenesis (Petiot et al., 2005; Gredler et al., 2015).

Evidence collection:
Evidence for this KER was assembled through a combination of expert knowledge and AI-assisted literature search and synthesis. Specifically, a combination of Claude (Anthropic) using Sonnet 4.6, and EPA AI, using GPT5, was used to identify, retrieve, and summarize relevant primary and secondary literature, and to draft the initial content of this KER page. All citations generated through this process were subsequently reviewed and verified by the KER author against primary sources and DOI resolution checks, prior to inclusion. Users of this KER are advised that AI-assisted evidence assembly may introduce selection bias or gaps in coverage that differ from a fully systematic human-conducted review, and independent verification of the evidence base is encouraged. A copy of the initial prompt is attached to AOP619.
A review of primary experimental literature using the following databases and search strategies was employed:
PubMed and Google Scholar using the following search terms and combinations: "FGF10 FGFR2 androgen receptor genital tubercle," "FGFR2-IIIb androgen response element," "flutamide FGF10 FGFR2 hypospadias," "AR transcriptional activity external genitalia FGF signaling," "FGF10 FGFR2 urethral development masculinization," and "hypospadias FGF8 FGF10 FGFR2 androgen." No formal date restriction was applied. Priority was given to primary experimental studies in rodent genetic and pharmacological models, followed by human genetic and histological studies. Knockout mouse studies, ex vivo culture experiments, in situ hybridization studies, and transcriptome analyses were included. Review articles were used to corroborate mechanistic frameworks.

Biological plausibility:
AR is a member of the nuclear steroid hormone receptor superfamily and functions as a ligand‑inducible transcription factor. Upon binding DHT, the AR-DHT complex undergoes an agonist‑induced conformational change, dimerizes, translocates to the nucleus, and binds androgen response elements (AREs) composed of two palindromic half‑sites separated by a three‑nucleotide spacer to drive transcription (Gelmann, 2002; Quigley et al., 1995). In developing external genital tissues, testosterone is locally converted to DHT by 5α‑reductase type 2; in the human fetal penis, SRD5A2 is strongly expressed in the stroma along the ventral urethral seam while AR is enriched in the urethral epithelium (Kim et al., 2002). Loss of AR function (e.g., complete androgen insensitivity) leads to female‑appearing external genitalia, and 5α‑reductase type 2 deficiency causes undervirilization and hypospadias, establishing that DHT-AR‑dependent transcription is required for normal external genital development (Quigley et al., 1995; Kim et al., 2002).
Within the genital tubercle (GT), AR antagonism (flutamide) down‑regulates Fgfr2‑IIIb transcripts in a dose‑dependent manner with rescue by DHT, and reduces Fgf10 transcripts at higher antagonist doses, demonstrating AR‑dependent control of the FGF10-FGFR2‑IIIb axis during the developmental period when these genes are expressed (Petiot et al., 2005). The Fgfr2 promoter contains a stereotypic ARE‑like motif identified in silico between nucleotides 1193-1198 within the region 1041-1610 upstream of the transcription start site, providing a plausible direct molecular link between AR transcriptional activity and Fgfr2‑IIIb expression in urethral epithelium; however, GT‑specific AR-DNA binding or reporter evidence has not yet been shown, so direct regulation remains putative (Petiot et al., 2005). Whether AR regulation of Fgf10 in the GT is direct or involves intermediate signals remains unresolved; by analogy, in the prostate FGF10 is a mesenchymal growth cue required for epithelial proliferation and budding, but neonatal prostate data indicate FGF10 is not directly regulated by testosterone (Thomson & Cunha, 1999; Donjacour et al., 2003).
FGF10, produced by GT mesenchyme, acts as a major ligand for the epithelial FGFR2‑IIIb isoform, forming a locally acting epithelial-mesenchymal signaling axis (Ohuchi et al., 2000). Genetic loss‑of‑function and tissue‑specific deletion studies show that reduced FGF10/FGFR2‑IIIb signaling is sufficient to arrest proliferation of urethral epithelial progenitors, disrupt epithelial stratification and maturation, and produce hypospadias; endodermal FGFR2 is required for urethral epithelial maturation and ectodermal FGFR2 for ventral prepuce closure and maintenance of a closed urethral tube (Petiot et al., 2005; Gredler et al., 2015). At the cellular level, FGFR2 signaling in GT epithelia couples G1/S progression with columnar morphogenesis and cell‑adhesion organization, linking the FGF axis to proliferation‑coupled epithelial maturation required for urethral tubulogenesis (Gredler et al., 2015). Taken together, these findings support the biological plausibility of a causal chain in which reduced AR transcriptional activity during the developmental window diminishes FGF10–FGFR2‑IIIb signaling in GT tissues, thereby compromising urethral epithelial progenitor maintenance and stratification required for urethral tubulogenesis and disrupting ectodermal FGFR2‑dependent ventral prepuce closure and external preputial lamina formation—prenatal defects that plausibly predispose to persistent ventral tethering and abnormal postnatal preputial separation (Petiot et al., 2005; Gredler et al., 2015; Harada et al., 2015).

Empirical evidence:
Pharmacological AR antagonism in ex vivo GT organ culture (mouse).
Petiot et al. (2005) showed that flutamide produced a clear, dose‑dependent decrease in Fgfr2‑IIIb transcripts in the urethral plate epithelium of cultured GTs, with no change at 10-5 M, progressively reduced at 10⁻⁴ M and 5×10⁻⁴ M, and markedly diminished/undetectable at 10⁻³ M; importantly, co‑addition of DHT rescued Fgfr2‑IIIb expression and normalized morphology, confirming AR specificity (Petiot et al., 2005). Male and female GTs were cultured separately and showed no differences in response to flutamide (Petiot et al., 2005).
AR antagonism also down‑regulates Fgf10 in GT organ culture. In the same study, flutamide reduced Fgf10 transcripts in a dose‑dependent fashion in both male and female GTs, indicating that androgen‑dependent regulation of the mesenchymal ligand is operative during this developmental window (Petiot et al., 2005).
ARE in the Fgfr2 promoter (molecular plausibility for a direct transcriptional link).
Petiot et al. (2005) identified a stereotypic ARE‑like motif within 1041 to 1610 bp upstream of the Fgfr2 transcription start site, consistent with direct AR‑dependent transcriptional regulation of Fgfr2‑IIIb; they noted, however, that intermediate regulatory steps cannot be excluded and direct AR-DNA binding in GT was not shown.
Disruption of androgen signaling in vivo alters urethral plate cell behavior.
Using lineage tracing, Seifert et al. (2008) showed that flutamide‑treated males failed to undergo urethral septation/internalization and instead retained urethral plate cells to the ventral margin, mimicking untreated females; flutamide‑treated females showed normal urethral positioning. These data confirm that androgen‑dependent signals are required for the morphogenetic cell behaviors distinguishing male from female urethral development and align with the FGFR2 endodermal deletion phenotype (Seifert et al., 2008; Gredler et al., 2015).
Network context and tissue‑specific roles of FGF signaling in GT.
Tissue‑specific Fgfr knockouts demonstrate that mesenchymal FGF signaling is required for early GT outgrowth, ectodermal signaling for urethral tube formation, and endodermal signaling for epithelial stratification/adhesion during later stages, placing the FGF10-FGFR2‑IIIb axis precisely within the epithelial-mesenchymal mechanics of urethral tubulogenesis (Harada et al., 2015).
Computational corroboration.
A multicellular agent‑based model of GT development recapitulated urethral tube closure as an emergent, androgen‑dependent property that is quantitatively sensitive to SHH‑ and FGF10‑driven mesenchymal proliferation and to endodermal apoptosis; androgen insufficiency or delayed androgenization produced feminization or incomplete closure, respectively, providing in silico corroboration of the AR→FGF10/FGFR2‑IIIb linkage’s impact on urethrogenesis (Leung et al., 2016).

Uncertainties and inconsistencies:
- Directionality of Fgf10 regulation: In GT organ culture, flutamide dose‑dependently reduces Fgf10 in both sexes, but whether AR regulates Fgf10 directly or via intermediates is unresolved; in neonatal prostate, FGF10 is not directly regulated by testosterone, supporting an indirect route (Petiot et al., 2005; Thomson & Cunha, 1999; Donjacour et al., 2003).
- Possible ARE‑independent regulation of Fgfr2: A putative AR recognition hexamer is present upstream of Fgfr2 and DHT rescues flutamide‑suppressed Fgfr2‑IIIb in GT organ culture, but GT‑specific AR-DNA binding and transactivation have not been demonstrated (no ChIP or promoter‑reporter assays), so direct regulation remains unproven (Petiot et al., 2005).
- Species extrapolation: Most mechanistic data are from mouse/rat; the timing and endocrine control of the masculinization programming window differ between rodents and humans, and human genetic/IHC data are correlative, limiting direct inference of timing/magnitude/cell‑type specificity of AR→FGF regulation in humans (Welsh et al., 2008; Sharpe, 2020; Kim et al., 2002).
- Tissue‑compartment specificity: AR is present in both GT mesenchyme and urethral epithelium (mouse), and in human fetal penis AR is enriched in urethral epithelium while 5α‑reductase type 2 is concentrated in ventral stroma at the urethral seam; whether AR‑driven Fgfr2 and/or Fgf10 transcription occurs cell‑autonomously in specific GT compartments in vivo remains to be resolved (Petiot et al., 2005; Kim et al., 2002).

Known modulating factors:
Modulating Factor | Details | Effect on KER | References
DHT availability | Local conversion of testosterone to DHT by 5α‑reductase type 2 in ventral urethral stroma/GT‑derivative tissues; DHT binds/stabilizes AR with higher affinity than testosterone. | Higher DHT increases AR transcriptional activity, upregulating Fgfr2‑IIIb; DHT rescues flutamide‑suppressed Fgfr2‑IIIb in GT organ culture (rescue for Fgf10 was not shown). | Petiot et al., 2005; Quigley et al., 1995; Kim et al., 2002.
5α-Reductase type 2 activity | Enzyme converting testosterone to DHT in GT‑derivative tissues; SRD5A2 is strongly localized to ventral stroma at the urethral seam in human fetal penis. | Reduced 5α‑reductase activity decreases local DHT, lowering AR‑driven Fgfr2‑IIIb (and possibly Fgf10 indirectly) and compromising downstream FGF signaling; human SRD5A2 deficiency is associated with undervirilization/hypospadias. | Kim et al., 2002; Quigley et al., 1995.
Timing of exposure / developmental window (MPW) | In rats, the masculinization programming window is GD15.5-18.5; effects of anti‑androgens are greatest within this window. In humans, the presumptive MPW is ~8-14 gestational weeks. | Anti‑androgenic disruption within the MPW is expected to most strongly reduce AR‑dependent control of FGF10/FGFR2‑IIIb and to yield the most severe urethral defects; disruption outside this window has attenuated effects. | Welsh et al., 2008; Sharpe, 2020
Sex (male vs. female) | Male and female GT explants show similar dose‑dependent down‑regulation of Fgfr2‑IIIb and Fgf10 with flutamide in organ culture; in vivo, AR antagonism during the window feminizes male urethral development, whereas females are largely unaffected. | The molecular AR→FGF10/FGFR2‑IIIb linkage operates in both sexes, but morphogenetic consequences are greater in males | Petiot et al., 2005; Seifert et al., 2008.
Genetic background / FGFR2 variants | Specific FGFR2 coding or regulatory variants were observed uniquely in boys with familial isolated hypospadias in a Swedish cohort. | Such variants may alter receptor function or regulation, increasing susceptibility when AR activity is reduced (gene-environment interaction); functional impact of individual variants remains to be established. | Beleza-Meireles et al. (2007)
SHH pathway activity (upstream of FGF10 in GT) | In GT, Shh regulates growth and positions Fgf10 upstream of epithelial responses; in limb, FGFR2‑IIIb acts upstream of Shh (illustrating pathway inversion across tissues). | Perturbation of SHH can alter Fgf10 independently of AR, potentially modulating the apparent strength of the AR→FGF linkage. | Seifert et al., 2010; Petiot et al., 2005; Revest et al., 2001.
Ligand redundancy for FGFR2‑IIIb | FGFR2‑IIIb binds several ligands (e.g., FGF7, FGF10); FGF10 is a major ligand across epithelia. | Partial compensation by other ligands could blunt the impact of reduced FGF10 on this KER in some contexts. | Ohuchi et al., 2000.

Quantitative understanding:
The precise in vivo response-response relationship between the degree of AR activity reduction and the magnitude of FGF10/FGFR2‑IIIb signaling decrease is not yet quantified; available dose-response data derive from ex vivo GT cultures and semi‑quantitative in situ hybridization rather than absolute measures of FGF signaling output (e.g., receptor phosphorylation).
Petiot et al. (2005) demonstrated a clear dose-response relationship between flutamide concentration and reduction of Fgfr2‑IIIb transcripts in mouse GT organ culture after 48 h: Fgfr2‑IIIb expression was maintained at 10⁻⁵ M flutamide, progressively reduced at 10⁻⁴ M and 5×10⁻⁴ M, and markedly diminished/undetectable at 10⁻³ M; co‑treatment with DHT (5×10⁻⁶ M) rescued Fgfr2‑IIIb expression, confirming AR specificity (Petiot et al., 2005). Fgf10 transcripts persisted at 10⁻⁵ M but showed progressive down‑regulation at 10⁻⁴-10⁻³ M, including loss of detectable signal at 10⁻³ M in female GT; DHT rescue was shown for Fgfr2‑IIIb (not for Fgf10) (Petiot et al., 2005).
A multicellular agent‑based model of GT development indicated that partial reductions in androgen signaling can produce graded urethral‑closure outcomes—from mild to severe hypospadias—depending on the timing and magnitude of perturbation, providing in silico corroboration of graded AR‑dependent control over FGF‑sensitive epithelial behaviors (Leung et al., 2016).

Time scale:
In mouse GT organ culture, AR antagonism produces detectable reductions in Fgfr2‑IIIb (and, at higher doses, Fgf10) within 48 h, and DHT rescues Fgfr2‑IIIb within that same window, indicating an hours‑to‑days timescale for AR‑dependent FGF transcript changes in GT tissue (Petiot et al., 2005; Furutani et al., 2002).
Overall, the KER operates during the androgen‑dependent sexual differentiation phase of GT development. In mouse, the critical programming window for penile masculinization is approximately E14.5-E17.5, while urethral septation/internalization and preputial morphogenesis continue through late gestation to birth (P0) (Amato et al., 2022; Seifert et al., 2008). In rat, the masculinization programming window spans GD15.5-18.5; suppression of androgen action within this window produces the greatest feminization/hypospadias, with much smaller effects outside it (Welsh et al., 2008; Sharpe, 2020). By analogy, the presumptive human window is ~8-14 gestational weeks, although direct human GT mechanistic data are limited (Sharpe, 2020).

Feedback loops:
Petiot et al. investigated whether FGFR2‑IIIb regulates AR in a positive feedback loop. Immunohistochemistry at E16.5 showed that AR distribution in Fgfr2‑IIIb null embryos was indistinguishable from wild type, indicating that FGF10/FGFR2‑IIIb signaling does not regulate AR expression in GT at this stage; thus, a downstream‑to‑upstream feedback loop was not detected. Consistently, conditional deletion of Shh at E11.5 did not alter Fgfr2 mRNA levels, arguing against a Shh→Fgfr2 feedback at E14.5 (Gredler et al., 2015).
Conversely, Sonic hedgehog (SHH) signaling interacts with androgen pathways during GT masculinization. SHH is expressed in the urethral plate epithelium and signals via Gli2 in adjacent mesenchyme; Gli2 mutants show reduced expression of androgen‑responsive, sexually dimorphic genes (e.g., Mafb, Fkbp5) and fail to be masculinized by exogenous androgens despite normal testicular testosterone, indicating hedgehog signaling is required to maintain androgen responsiveness in GT mesenchyme (Miyagawa et al., 2011). In GT, SHH also lies upstream of mesenchymal Fgf10 (in contrast to limb, where FGFR2‑IIIb acts upstream of Shh), providing a route by which hedgehog signaling can reinforce the mesenchymal ligand side of the FGF10-FGFR2‑IIIb axis (Petiot et al., 2005; Revest et al., 2001). Taken together, current data support a potential feed‑forward influence wherein SHH/Gli2 enhances androgen responsiveness and promotes Fgf10 expression, indirectly supporting AR‑dependent FGF signaling in GT; direct SHH‑dependent regulation of Fgfr2 has not been observed in GT (Gredler et al., 2015).

Taxonomic applicability:
Taxonomy: Empirical applicability is strongest in mice, where genetic loss‑of‑function and pharmacological perturbation studies establish that reduced AR activity diminishes the FGF10-FGFR2‑IIIb axis in GT tissues and produces urethral/preputial defects (Petiot et al., 2005; Gredler et al., 2015). In rats, most evidence comes from in vivo anti‑androgen exposure models within the masculinization programming window (MPW), which feminize urethral development and induce hypospadias, consistent with diminished AR‑dependent control of pathways governing urethrogenesis (Welsh et al., 2008; Seifert et al., 2008; Sinclair et al., 2016). In humans, evidence is indirect and correlative: AR and 5α‑reductase type 2 are present in the right fetal tissues to support local DHT production (Kim et al., 2002), FGFR2 variants have been reported in familial hypospadias (Beleza‑Meireles et al., 2007), FGF10 SNPs associate with risk in a large case-control cohort (Carmichael et al., 2013), and postnatal foreskin from hypospadiac boys shows altered FGF/FGFR2 immunostaining patterns (Haid et al., 2020). Cross‑species extrapolation is biologically plausible given conserved epithelial-mesenchymal FGF signaling in external genital development, but differences in distal urethral morphogenesis and endocrine timing across mammals should be noted (Amato et al., 2022; Sharpe, 2020). Mammalia, given conserved androgen‑responsive epithelial-mesenchymal signaling during external genital development, with caveats on interspecies differences in distal urethral morphogenesis and endocrine control (Amato et al., 2022; Sharpe, 2020)
Life Stage: This KER operates during the androgen‑dependent phase of external genital development. In mouse, the critical programming window for penile masculinization is approximately E14.5-E17.5, with urethral septation/internalization and preputial morphogenesis continuing through late gestation to birth (Seifert et al., 2008; Amato et al., 2022). In rat, the MPW is GD15.5-18.5, during which suppression of androgen action has maximal effects on urethral development (Welsh et al., 2008; Sharpe, 2020). Evidence does not support activity of this specific regulatory relationship in postnatal life; AR‑dependent FGF regulation in adult tissues (e.g., prostate) is context‑specific and not directly informative for prenatal GT (Donjacour et al., 2003).
Sex: The KER has greater downstream morphogenetic consequence for males. In organ culture, both male and female GTs show dose‑dependent down‑regulation of Fgfr2‑IIIb and Fgf10 with flutamide, and DHT rescues Fgfr2‑IIIb, indicating that the AR→FGF10/FGFR2‑IIIb linkage operates in both sexes at the molecular level (Petiot et al., 2005). In vivo, AR antagonism during the programming window feminizes male urethral development, whereas females show little change in urethral position, supporting primary applicability to males with moderate applicability to females (Seifert et al., 2008).

References:
Amato, C. M., Yao, H. H.-C., & Zhao, F. (2022). One tool for many jobs: Divergent and conserved actions of androgen signaling in male internal reproductive tract and external genitalia. Frontiers in Endocrinology, 13, 910964. https://doi.org/10.3389/fendo.2022.910964 (PMID: 35846302)
Beleza-Meireles, A., Lundberg, F., Lagerstedt, K., Zhou, X., Omrani, D., Frisén, L., & Nordenskjöld, A. (2007). FGFR2, FGF8, FGF10 and BMP7 as candidate genes for hypospadias. European Journal of Human Genetics, 15(4), 405-410. https://doi.org/10.1038/sj.ejhg.5201777 (PMID: 17264867)
Carmichael, S. L., Ma, C., Choudhry, S., Lammer, E. J., Witte, J. S., & Shaw, G. M. (2013). Hypospadias and genes related to genital tubercle and early urethral development. Journal of Urology, 190(5), 1884-1892. https://doi.org/10.1016/j.juro.2013.05.061 (PMID: 23714460; PMC: PMC4103581)
Donjacour, A. A., Thomson, A. A., & Cunha, G. R. (2003). FGF-10 plays an essential role in the growth of the fetal prostate. Developmental Biology, 261(1), 39-54. https://doi.org/10.1016/S0012-1606(03)00250-1 (PMID: 12941620)
Furutani, T., Watanabe, T., Tanimoto, K., Hashimoto, T., Koutoku, H., Kudoh, M., Shimizu, Y., Kato, S. and Shikama, H. (2002). Stabilization of androgen receptor protein is induced by agonist, not by antagonists. Biochem. Biophys. Res. Commun. 294, 779-784.
Gelmann, E. P. (2002). Molecular biology of the androgen receptor. Journal of Clinical Oncology, 20(13), 3001-3015. https://doi.org/10.1200/JCO.2002.10.018 (PMID: 12089231)
Gredler, M. L., Seifert, A. W., & Cohn, M. J. (2015). Tissue-specific roles of Fgfr2 in development of the external genitalia. Development, 142(12), 2203-2212. https://doi.org/10.1242/dev.119891 (PMID: 26081573; PMC: PMC4483768)
Haid, B., Pechriggl, E., Nägele, F., Dudas, J., Webersinke, G., & Rammer, M. (2020). FGF8, FGF10 and FGF receptor 2 in foreskin of children with hypospadias: An analysis of immunohistochemical expression patterns and gene transcription. Journal of Pediatric Urology, 16(1), 41.e1-41.e10. https://doi.org/10.1016/j.jpurol.2019.10.007 (PMID: 31676182)
Harada, M., Omori, A., Nakahara, C., Nakagata, N., Akita, K., & Yamada, G. (2015). Tissue-specific roles of FGF signaling in external genitalia development. Developmental Dynamics, 244(6), 759-773. https://doi.org/10.1002/dvdy.24277
Kim, K. S., Liu, W., Cunha, G. R., Russell, D. W., Huang, H., Shapiro, E., & Baskin, L. S. (2002). Expression of the androgen receptor and 5 alpha-reductase type 2 in the developing human fetal penis and urethra. Cell and Tissue Research, 307(2), 145-153.
Leung, M. C. K., Hutson, M. S., Seifert, A. W., Spencer, R. M., & Knudsen, T. B. (2016). Computational modeling and simulation of genital tubercle development. Reproductive Toxicology, 64, 151-161. https://doi.org/10.1016/j.reprotox.2016.05.005 (PMID: 27181558)
Miyagawa, S., Moon, A., Haraguchi, R., Inoue, C., Harada, M., Nakahara, C., Suzuki, K., Nakagata, N., Ng, R. C., Akita, K., Yamada, G. (2011). The role of sonic hedgehog-Gli2 pathway in the masculinization of external genitalia. Endocrinology, 152(7), 2894-2903. (PMID: 21586556)
Ohuchi, H., Hori, Y., Yamasaki, M., Harada, H., Sekine, K., Kato, S., & Itoh, N. (2000). FGF10 acts as a major ligand for FGF receptor 2 IIIb in mouse multi-organ development. Biochemical and Biophysical Research Communications, 277(3), 643-649. https://doi.org/10.1006/bbrc.2000.3721
Petiot, A., Perriton, C. L., Dickson, C., & Cohn, M. J. (2005). Development of the mammalian urethra is controlled by Fgfr2-IIIb. Development, 132(10), 2441-2450. https://doi.org/10.1242/dev.01778 (PMID: 15843416)
Quigley, C. A., De Bellis, A., Marschke, K. B., El-Awady, M. K., Wilson, E. M., & French, F. S. (1995). Androgen receptor defects: historical, clinical, and molecular perspectives. Endocrine reviews, 16(3), 271-321.
Revest, J. M., Spencer-Dene, B., Kerr, K., De Moerlooze, L., Rosewell, I., & Dickson, C. (2001). Fibroblast growth factor receptor 2-IIIb acts upstream of Shh and Fgf4 and is required for limb bud maintenance but not for the induction of Fgf8, Fgf10, Msx1, or Bmp4. Developmental Biology, 231(1), 47-62. https://doi.org/10.1006/dbio.2000.0144
Seifert, A. W., Harfe, B. D., & Cohn, M. J. (2008). Cell lineage analysis demonstrates an endodermal origin of the distal urethra and perineum. Developmental Biology, 318(1), 143-152. https://doi.org/10.1016/j.ydbio.2008.03.017 (PMID: 18439576; PMC: PMC3047571)
Seifert, A. W., Zheng, Z., Ormerod, B. K., & Cohn, M. J. (2010). Sonic hedgehog controls growth of external genitalia by regulating cell cycle kinetics. Nature Communications, 1, Article 23. https://doi.org/10.1038/ncomms1020
Sharpe, R. M. (2020). Androgens and the masculinization programming window: Human-rodent differences. Biochemical Society Transactions, 48(4), 1725-1735. https://doi.org/10.1042/BST20200200 (PMID: 32830844)
Sinclair, A. W., Cao, M., Pask, A., Baskin, L., & Cunha, G. R. (2017). Flutamide-induced hypospadias in rats: A critical assessment. Differentiation, 94, 37-57. https://doi.org/10.1016/j.diff.2016.12.001 (PMID: 28043016)
Thomson, A. A., & Cunha, G. R. (1999). Prostatic growth and development are regulated by FGF10. Development, 126(16), 3693-3701.
Welsh, M., Saunders, P. T., Fisken, M., Scott, H. M., Hutchison, G. R., Smith, L. B., & Sharpe, R. M. (2008). Identification in rats of a programming window for reproductive tract masculinization, disruption of which leads to hypospadias and cryptorchidism. The Journal of clinical investigation, 118(4), 1479-1490.